CK1 group
Homo sapiens, Phospho.ELM

Substrates and sites (10):
- APC (APC regulator of Wnt signaling pathway): S1279 ICFSRCSSLSSLSSAEDEIGC; S1392 LMFSRCTSVSSLDSFESRSIA; PMID 11487578
- BID (BH3 interacting domain death agonist): T59 PQWEGYDELQTDGNRSSHSRL; S64 YDELQTDGNRSSHSRLGRIEA; PMID 11583622
- CDK5 (cyclin dependent kinase 5): S159 RAFGIPVRCYSAEVVTLWYRP; PMID 10500146
- CSNK1E (casein kinase 1 epsilon): S323 REERMGQLRGSATRALPPGPP; T325 ERMGQLRGSATRALPPGPPTG; T334 ATRALPPGPPTGATANRLRSA; T337 ALPPGPPTGATANRLRSAAEP; S368 PAGNTSPRAISRVDRERKVSM; S405 GRQEVSRIPASQTSVPFDHLG; T407 QEVSRIPASQTSVPFDHLGK; S408 EVSRIPASQTSVPFDHLGK; PMID 10542239
- CTNNB1 (catenin beta 1): S45 IHSGATTTAPSLSGKGNPEEE; PMID 12000790
- NFATC3 (nuclear factor of activated T cells 3): T204 SELNEAAARFTLGSPLTSPGG; S207 NEAAARFTLGSPLTSPGGSPG; T210 AARFTLGSPLTSPGGSPGGCP; S211 ARFTLGSPLTSPGGSPGGCPG; S215 LGSPLTSPGGSPGGCPGEETW; PMID 9630228
- PSEN2 (presenilin 2): S7 MLTFMASDSEEEVCDER; S9 MLTFMASDSEEEVCDERTS; S19 SEEEVCDERTSLMSAESPTPR; PMID 8972483
- SLC18A2 (solute carrier family 18 member A2): S511 QSYPIGEDEESESD; S513 YPIGEDEESESD; PMID 9045708
- TP53 (tumor protein p53): T18 PSVEPPLSQETFSDLWKLLPE; PMID 10606744
- YWHAQ (tyrosine 3-monooxygenase/tryptophan 5-monooxygenase activation protein theta): S232 RDNLTLWTSDSAGEECDAAEG; PMID 16045749, 9360956
